A human signalling or metabolic network element (an asterisk marks a variant)

## Definition
glycosylase -> APEX == POLB+XRCC1 == PARP,PARG,ADPRS

## Steps
1. glycosylase (OGG1, NTHL1) activates APEX (APEX1).
2. APEX forms a complex with POLB+XRCC1.
3. POLB+XRCC1 forms a complex with PARP,PARG,ADPRS (PARP1, PARP2, PARG, ADPRS).

## Genes
* OGG1; 8-oxoguanine DNA glycosylase (GeneID 4968)
* NTHL1; nth like DNA glycosylase 1 (GeneID 4913)
* APEX1; apurinic/apyrimidinic endodeoxyribonuclease 1 (GeneID 328)
* POLB; DNA polymerase beta (GeneID 5423)
* XRCC1; X-ray repair cross complementing 1 (GeneID 7515)
* PARP1; poly(ADP-ribose) polymerase 1 (GeneID 142)
* PARP2; poly(ADP-ribose) polymerase 2 (GeneID 10038)
* PARG; poly(ADP-ribose) glycohydrolase (GeneID 8505)
* ADPRS; ADP-ribosylserine hydrolase (GeneID 54936)

This network is Base excision and strand cleavage by bifunctional glycosylase.
KEGG network element N01434, Homo sapiens
Type: Reference

## Network maps
* Base excision repair (nt06504)

## Pathways
* Base excision repair (hsa03410)

## References
* Grundy GJ and Parsons JL. Base excision repair and its implications to cancer therapy. Essays Biochem 64:831-843 (2020) doi:10.1042/EBC20200013
* Robertson AB et al. DNA repair in mammalian cells: Base excision repair: the long and short of it. Cell Mol Life Sci 66:981-93 (2009) doi:10.1007/s00018-009-8736-z
* Hegde ML et al. Early steps in the DNA base excision/single-strand interruption repair pathway in mammalian cells. Cell Res 18:27-47 (2008) doi:10.1038/cr.2008.8
